Organism: Homo sapiens

Regulation collected from pathway and interaction resources:
1. SELL (L-selectin) acts on [this gene product] [CellChatDB, CellPhoneDB, HPRD; PMID 22814396, 9625756]
2. WT1 (Wilms tumor protein) induces transcription of [this gene product] [DoRothEA-A, ExTRI, HOCOMOCO, SIGNOR, TRRUST, DoRothEA confidence A; PMID 11719225, 15155752, 19050011]
3. VDR (Vitamin D3 receptor) induces transcription of [this gene product] [ExTRI, IntAct, TRRUST, DoRothEA confidence A; PMID 23548800]
4. hsa-miR-199b-5p targets the mRNA of [this gene product] [miRTarBase; PMID 22374871]
5. Binding partners, no direction known: NHERF2 [BioGRID, HINT, HPRD, IntAct; PMID 15642748, 11457882, 11997330, 33961781, 35271311]

Intercellular roles and location: adhesion, cell adhesion, cell surface, cell surface ligand, ecm, intracellular, plasma membrane, plasma membrane transmembrane, receptor, secreted, transmembrane

Target: PODXL
Identifier: O00592
Protein name: Podocalyxin